DVL2 (Homo sapiens): relations recorded in PhosphoSitePlus

DVL2 has its phosphorylation controlled by CSNK1D [PMID 17244647, 19276368, 22609948, 29426949, 31579410, 32888647]; CSNK1E [PMID 10517632, 10656974, 17244647, 19276368, 22609948, 29426949 and 2 more]; PLK1 [PMID 20823832]; SRC [PMID 19690332, 19920076].
DVL2 has its state changed by CSNK1E [PMID 10517632, 10535959, 10656974, 11425858, 11818547, 12556519 and 8 more].